Curated chemical-gene interactions, Comparative Toxicogenomics Database
Organism: Rattus

The compound results in decreased activity of protein:
- CHAT, GAD1 (PMID 15541749)

Compound: 4-nitrophenol (MeSH C024836)
